Level of organisation: Molecular
Cell type: endothelial cell of vascular tree
Component: process protein glutathionylation (GO:0010731), object nitric oxide synthase, endothelial (PR:000011328), action increased
Component: process protein glutathionylation (GO:0010731), object cysteine residue (CHEBI:32460), action increased
Upstream events: Peptide Oxidation
Downstream events: KE4 : Uncoupling, eNOS
Taxa (evidence): Homo sapiens (moderate), Bos taurus (moderate), Mus musculus (low), Rattus norvegicus (low)
Life stages: All life stages (high)
Sex: Unspecific (high)

Name: KE1 : S-Glutathionylation, eNOS
Key event 927, AOP-Wiki

Part of:
- Peptide Oxidation Leading to Hypertension (AOP 149, as key event)

How it works:
S-glutathionylation is a redox-dependent, reversible post-translational modification that is involved in the regulation of various regulatory, structural, and metabolic proteins (Pastore and Piemonte, 2013). Under oxidative stress, S-glutathionylation targets cysteine residues of a protein and adds glutathione through thiol-disulfide exchange with oxidized glutathione (GSSG) or reaction of oxidant-induced protein thiyl radicals with reduced glutathione (Chen et al., 2010, 2011, Schuppe et al. 1992). Endothelial nitric oxide synthase (eNOS) regulates vascular function by generating nitric oxide which is involved in endothelium-dependent relaxation, and control of blood pressure and vascular tone. It has been shown that cysteine residues are important for the maintenance of normal eNOS function. Under oxidative stress, S-glutathionylation of eNOS was induced by GSSG at residue sites Cys 689 and Cys 908, resulting in a decrease in eNOS activity and an increase in superoxide generation, also known as eNOS uncoupling. Furthermore, eNOS S-glutathionylation was shown to be abundant in the vessel walls of spontaneously hypertension rats (SHRs), in contrast to non-hypertensive rats. SHRs demonstrated impaired endothelium-dependent vasodilation, which was reversible upon administration of the reducing agent, dithiothreitol (Chen et al. 2010). Similarly in human aortic endothial cells, exposure to ultrafine particles caused a decrease in NO production in a dose-depedent manner. This was shown to be prevented upon over-expression of glutaredoxin-1, which inhibits eNOS S-glutathionylation (Du et al. 2013).

How it is measured or detected:
There are four general approaches to detect protein S-glutathionylation (Pastore and Piemonte, 2013).
- Quantification of Total S-Glutathionylated Proteins: Use sample lysis or homogenization in non-reducing buffer containing N-ethylmaleimide to eliminate thiols, followed by protein precipitation, reduction of gluthionyl-protein adducts, and derivatization of protein thiols or free glutathione with fluorescence probes. Fluorescence can be measured by fluorometric analysis with or without prior HPLC separation. This method allows for quantification of glutathionylated proteins but cannot detect glutathione adducts on specific proteins.
- Labeling of Glutathione: Use 35S-cysteine radiolabeling or biotin labeling to detect glutathione adducts on S-thiolated proteins.
- Use of Anti-Glutathione Antibodies: Use commercially available anti-glutathione to detect glutathionylated proteins by Western blots, immunoprecipitation or immunocytolocalization. This method is useful for analysis of individual proteins like eNOS but not for large-scale detection of glutathionylated proteins.
- Top-Down Proteomic Approach: Use liquid chromatography-coupled mass spectrometry to identify S-glutathionylated proteins on whole protein extract from cells without using labeling or anti-glutathione antibody.

Taxonomic applicability:
S-glutathionylation of eNOS has been demonstrated in humans, cows, mice and rats (Chen et al., 2010; De Pascali et al., 2014; Du et al., 2013).

References:
Chen, C.-A., Wang, T.-Y., Varadharaj, S., Reyes, L.A., Hemann, C., Talukder, M.A.H., Chen, Y.-R., Druhan, L.J., and Zweier, J.L. (2010). S-glutathionylation uncouples eNOS and regulates its cellular and vascular function. Nature 468, 1115–1118.
Chen CA, Lin CH, Druhan LJ, Wang TY, Chen YR, Zweier JL. Superoxide induces endothelial nitric-oxide synthase protein thiyl radical formation, a novel mechanism regulating eNOS function and coupling. J Biol Chem. 2011 286(33):29098-107.
De Pascali, F., Hemann, C., Samons, K., Chen, C.-A., and Zweier, J.L. (2014). Hypoxia and reoxygenation induce endothelial nitric oxide synthase uncoupling in endothelial cells through tetrahydrobiopterin depletion and S-glutathionylation. Biochemistry (Mosc.) 53, 3679–3688.
Du, Y., Navab, M., Shen, M., Hill, J., Pakbin, P., Sioutas, C., Hsiai, T.K., and Li, R. (2013). Ambient ultrafine particles reduce endothelial nitric oxide production via S-glutathionylation of eNOS. Biochem. Biophys. Res. Commun. 436, 462–466.
Pastore, A., and Piemonte, F. (2013). Protein glutathionylation in cardiovascular diseases. Int. J. Mol. Sci. 14, 20845–20876.
Schuppe I, Moldéus P, and Cotgreave IA. Protein-specific S-thiolation in human endothelial cells during oxidative stress. (1992) Biochem. Pharmacol. 44: 1757–1764.